microRNA: hsa-miR-6885-5p
Species: Homo sapiens
Database: miRTarBase
Content: experimentally tested microRNA to target interactions; genes are those of the organism named

Weak evidence from HITS-CLIP, PMID 19536157 (4):
- HSD11B1L (hydroxysteroid 11-beta dehydrogenase 1 like)
- SDK2 (sidekick cell adhesion molecule 2)
- SH3PXD2A (SH3 and PX domains 2A)
- SLFN12 (schlafen family member 12)

Weak evidence from HITS-CLIP, PMID 23313552 (3):
- ALPI (alkaline phosphatase, intestinal)
- SCAMP3 (secretory carrier membrane protein 3)
- EIF2S3 (eukaryotic translation initiation factor 2 subunit gamma)

Weak evidence from HITS-CLIP, PMID 23824327 (7):
- PCDHB2 (protocadherin beta 2)
- CNBP (CCHC-type zinc finger nucleic acid binding protein)
- TRMT9B (tRNA methyltransferase 9B (putative))
- ACOX1 (acyl-CoA oxidase 1)
- NMNAT2 (nicotinamide nucleotide adenylyltransferase 2)
- PHF7 (PHD finger protein 7)
- ATL3 (atlastin GTPase 3)

Weak evidence from HITS-CLIP, PMID 24906430 (3):
EP300, ERBB2, PYGO1

Weak evidence from HITS-CLIP, PMID 27418678 (1):
- TENT4B (terminal nucleotidyltransferase 4B)

Weak evidence from PAR-CLIP, PMID 20371350 (3):
KDM6B, ONECUT3, CERS1

Weak evidence from PAR-CLIP, PMID 21572407 (3):
- RPL10 (ribosomal protein L10)
- RBFOX2 (RNA binding fox-1 homolog 2)
- TNRC18P2 (trinucleotide repeat containing 18 pseudogene 2)

Weak evidence from PAR-CLIP, PMID 22012620 (1):
HOXA13

Weak evidence from PAR-CLIP, PMID 22100165 (1):
HOXD9

Weak evidence from PAR-CLIP, PMID 23446348 (2):
- KHSRP (KH-type splicing regulatory protein)
- BAG5 (BAG cochaperone 5)

Weak evidence from PAR-CLIP, PMID 23592263 (39):
- NFIX (nuclear factor I X)
- GFER (growth factor, augmenter of liver regeneration)
- UBALD1 (UBA like domain containing 1)
- RREB1 (ras responsive element binding protein 1)
- POU3F1 (POU class 3 homeobox 1)
- QSOX2 (quiescin sulfhydryl oxidase 2)
- MEF2D (myocyte enhancer factor 2D)
- PER3 (period circadian regulator 3)
- CAVIN1 (caveolae associated protein 1)
- TXNDC16 (thioredoxin domain containing 16)
- LSP1 (lymphocyte specific protein 1)
- CAPZB (capping actin protein of muscle Z-line subunit beta)
- RNF41 (ring finger protein 41)
- TULP1 (TUB like protein 1)
- PLEC (plectin)
- PISD (phosphatidylserine decarboxylase)
- RCE1 (Ras converting CAAX endopeptidase 1)
- USP22 (ubiquitin specific peptidase 22)
- MTHFSD (methenyltetrahydrofolate synthetase domain containing)
- CSTF2 (cleavage stimulation factor subunit 2)
- LRP3 (LDL receptor related protein 3)
- BCL3 (BCL3 transcription coactivator)
- MTHFD2 (methylenetetrahydrofolate dehydrogenase (NADP+ dependent) 2, methenyltetrahydrofolate cyclohydrolase)
- RXRB (retinoid X receptor beta)
- PTPRF (protein tyrosine phosphatase receptor type F)
- WAC (WW domain containing adaptor with coiled-coil)
- BCL7A (BAF chromatin remodeling complex subunit BCL7A)
- SLC12A5 (solute carrier family 12 member 5)
- BCAM (basal cell adhesion molecule (Lutheran blood group))
- MGAT5B (alpha-1,6-mannosylglycoprotein 6-beta-N-acetylglucosaminyltransferase B)
- FN3K (fructosamine 3 kinase)
- TMEM50A (transmembrane protein 50A)
- PRX (periaxin)
- WWP2 (WW domain containing E3 ubiquitin protein ligase 2)
- ZNF385A (zinc finger protein 385A)
- VGF (VGF nerve growth factor inducible)
- ZMAT5 (zinc finger matrin-type 5)
- TACC3 (transforming acidic coiled-coil containing protein 3)
- PPP1R14A (protein phosphatase 1 regulatory inhibitor subunit 14A)

Weak evidence from PAR-CLIP, PMID 23708386 (1):
- SSTR3 (somatostatin receptor 3)

Weak evidence from PAR-CLIP, PMID 24398324 (3):
- CCDC50 (coiled-coil domain containing 50)
- CREB3L2 (cAMP responsive element binding protein 3 like 2)
- NRBP1 (nuclear receptor binding protein 1)

Weak evidence from PAR-CLIP, PMID 26701625 (26):
ARHGDIA, ARL4C, CD276, CDKN1A, CHAC1, CNOT12, COLGALT1, DGCR8, FURIN, GDI1, MAP1S, MIDN, MRPL44, PHLDA3, PTPN6, RBM28, REXO1, RUSF1, SMTN, SOCS7, TCF3, TFAP4, UBTF, USP12, ZBTB46,
ZCCHC3

Weak evidence from PAR-CLIP, PMID 27292025 (8):
- DNMT3A (DNA methyltransferase 3 alpha)
- EIF4H (eukaryotic translation initiation factor 4H)
- NEURL1 (neuralized E3 ubiquitin protein ligase 1)
- OSTM1 (osteoclastogenesis associated transmembrane protein 1)
- POGLUT3 (protein O-glucosyltransferase 3)
- SALL4 (spalt like transcription factor 4)
- SPCS3 (signal peptidase complex subunit 3)
- TRIP13 (thyroid hormone receptor interactor 13)
